deoxypodophyllotoxin
Mus musculus, Comparative Toxicogenomics Database, MeSH C014451

Interactions in context:
- deoxypodophyllotoxin inhibits the reaction [Dietary Fats results in decreased phosphorylation of ACACA protein] (PMID 30148990)
- deoxypodophyllotoxin inhibits the reaction [Dietary Fats results in increased activity of GPT protein] (PMID 30148990)
- deoxypodophyllotoxin inhibits the reaction [Dietary Fats results in increased expression of SREBF1 protein] (PMID 30148990)

Effects on cell and tissue processes:
- deoxypodophyllotoxin inhibits the reaction [Dietary Fats results in increased cholesterol biosynthetic process], in Liver, Hepatocytes (PMID 30148990)
- deoxypodophyllotoxin inhibits the reaction [Dietary Fats results in increased lipid biosynthetic process], in Liver (PMID 30148990)
- deoxypodophyllotoxin inhibits the reaction [Dietary Fats results in increased lipid droplet formation], in Liver, Hepatocytes, Cytoplasm (PMID 30148990)
- deoxypodophyllotoxin inhibits the reaction [Dietary Fats results in increased triglyceride biosynthetic process], in Liver, Hepatocytes (PMID 30148990)
- deoxypodophyllotoxin inhibits the reaction [Dietary Fats results in increased vacuole organization], in Liver, Hepatocytes (PMID 30148990)
